CHRNA6: pathway-derived functional interactions
Reactome functional interaction network. Organism: Homo sapiens.

CHRNA6 is functionally linked, without direction, to [same complex] CHRNA4, CHRNA7, CHRNB3, CHRNB4.